Participants:
- N-terminal glycyl-L-lysyl-L-glutamyl-[protein]: GENERIC:15140; reactive part N-terminal glycyl-L-lysyl-L-glutamate residue (CHEBI:142597)
- S-adenosyl-L-methionine [S-adenosyl-L-methionine zwitterion]: CHEBI:59789; formula C15H23N6O5S, charge 1; SMILES C[S+](CC[C@H]([NH3+])C(=O)[O-])C[C@H]1O[C@@H](n2cnc3c(N)ncnc32)[C@H](O)[C@@H]1O
- N-terminal N-methyl-glycyl-L-lysyl-L-glutamyl-[protein]: GENERIC:15141; reactive part N-terminal N-methyl-glycyl-L-lysyl-L-glutamate residue (CHEBI:142598)
- S-adenosyl-L-homocysteine [S-adenosyl-L-homocysteine zwitterion]: CHEBI:57856; formula C14H20N6O5S, charge 0; SMILES Nc1ncnc2c1ncn2[C@@H]1O[C@H](CSCC[C@H]([NH3+])C(=O)[O-])[C@@H](O)[C@H]1O
- H(+) [hydron]: CHEBI:15378; formula H, charge 1; SMILES [H+]
Reaction SMILES (left to right): *C(=O)[C@H](CCC(=O)[O-])NC(=O)[C@H](CCCC[NH3+])NC(=O)C[NH3+].C[S+](CC[C@H]([NH3+])C(=O)[O-])C[C@H]1O[C@@H](N2C=NC3=C2N=CN=C3N)[C@H](O)[C@@H]1O>>*C(=O)[C@H](CCC(=O)[O-])NC(=O)[C@H](CCCC[NH3+])NC(=O)C[NH2+]C.NC1=NC=NC2=C1N=CN2[C@@H]1O[C@H](CSCC[C@H]([NH3+])C(=O)[O-])[C@@H](O)[C@H]1O.[H+]
Status: approved, chemically balanced.

Literature: PMID:30143613

These participants make up RHEA:58444: N-terminal glycyl-L-lysyl-L-glutamyl-[protein] + S-adenosyl-L-methionine = N-terminal N-methyl-glycyl-L-lysyl-L-glutamyl-[protein] + S-adenosyl-L-homocysteine + H(+)
Comment: RHEA:58444 part of RHEA:58440
